PIK3R1 (phosphoinositide-3-kinase regulatory subunit 1) (part 1 of 3)
Homo sapiens, CollecTRI2

Regulator class: candidate transcription cofactor
Content: signed links from curated resources and from text mining of abstracts (ExTRI2); counts in brackets are statements of an increase or a decrease

Activated targets (654):
- ABCA1: ExTRI2 (2 up, 0 down); PMID 27297104, 30130150
- ABCB1: ExTRI2 (6 up, 1 down); PMID 19435809, 35075112, 25823028, 11960367, 15548710, 30008902, 24953795, 24454800 and 2 more
- ABCC1 (ATP binding cassette subfamily C member 1 (ABCC1 blood group)): ExTRI2 (2 up, 0 down); PMID 23765166, 24953795, 24454800
- ABCC2: ExTRI2; PMID 17639045
- ABCC4: ExTRI2; PMID 15654950
- ABCD1: ExTRI2; PMID 38037454
- ABCG2: ExTRI2 (2 up, 0 down); PMID 21712253, 22449574, 34408667
- ABL1: ExTRI2 (3 up, 0 down); PMID 16867995, 22327338
- ACACA: ExTRI2; PMID 17631500
- ACAN: ExTRI2 (2 up, 0 down); PMID 15368367, 17446238
- ACAT1: ExTRI2; PMID 19625677
- ACTA1: ExTRI2 (5 up, 0 down); PMID 11682610, 23290651, 15047866, 24928277, 14514641
- ACTA2: ExTRI2; PMID 25356754
- ACTN1 (actinin alpha 1): ExTRI2; PMID 14717980
- ADAM10: ExTRI2; PMID 33535178, 17986385
- ADAM12: ExTRI2; PMID 21986939, 11313349
- ADAMTS1: ExTRI2; PMID 19349275
- ADAMTS9: ExTRI2; PMID 23175174
- ADIPOQ: ExTRI2 (7 up, 4 down); PMID 17641277, 22771801, 18824177, 16311098, 22474082, 30891787, 19013287, 15304336 and 2 more
- ADM: ExTRI2; PMID 20921145
- AGK: ExTRI2; PMID 25960215
- AGRP: ExTRI2; PMID 16783365
- AGT: ExTRI2; PMID 23043709
- AGTR1: ExTRI2; PMID 21670418
- AGTRAP (angiotensin II receptor associated protein): ExTRI2; PMID 23043709
- AK6: ExTRI2; PMID 11989975
- AKR1B1: ExTRI2 (3 up, 0 down); PMID 17640564, 24180671
- AKT1: ExTRI2 (297 up, 24 down); PMID 12105209, 11007949, 9484781, 28601931, 9614064, 25372641, 11300871, 12075083 and 438 more
- AKT1S1: ExTRI2; PMID 21906675, 23029019
- AKT2: ExTRI2 (9 up, 0 down); PMID 9679957, 9916799, 10822383, 12048203, 11134526, 10490823, 23912456, 11815629 and 1 more
- AKT3: ExTRI2; PMID 12048203
- ALDH1A2: ExTRI2; PMID 18495959
- ALK: ExTRI2; PMID 36585695
- ALOX15: ExTRI2; PMID 17521953
- ALOX5AP: ExTRI2 (2 up, 0 down); PMID 18945963, 20194722
- ANGPT1: ExTRI2; PMID 30148873
- ANO1: ExTRI2; PMID 22351639
- APLN (apelin): ExTRI2; PMID 16723381
- APLP1: ExTRI2 (2 up, 0 down); PMID 20139073, 17301053
- AQP5: ExTRI2; PMID 32046116
- AR: ExTRI2 (5 up, 0 down); PMID 11971763, 16061480, 18372911, 14555644
- AREG: ExTRI2; PMID 34062166
- ARF6: ExTRI2 (3 up, 0 down); PMID 16669702, 19642173, 10642533, 15817676
- ARG1: ExTRI2; PMID 21469115
- ARHGEF12: ExTRI2; PMID 16354763
- ARHGEF4: ExTRI2; PMID 19525225, 25101856
- ARHGEF7: ExTRI2; PMID 19322025
- ARID4B: ExTRI2; PMID 34881695
- ARRB1: ExTRI2 (2 up, 0 down); PMID 12167719, 27871300
- ASCL1: ExTRI2; PMID 30771509
- ASPH: ExTRI2 (2 up, 0 down); PMID 17156427, 18478238
- ATF3: ExTRI2 (2 up, 0 down); PMID 22032308, 21645504
- ATF4: ExTRI2; PMID 32744782
- ATG5: ExTRI2; PMID 22433868
- ATM (ATM serine/threonine kinase): ExTRI2; PMID 16728507, 15639869
- ATP2A2: ExTRI2; PMID 29807087
- AURKA: ExTRI2; PMID 18670641
- AXL: ExTRI2; PMID 25327287
- BCAR1: ExTRI2; PMID 10208419
- BCL2: ExTRI2 (25 up, 2 down); PMID 28601931, 30178865, 10201993, 9414036, 11333270, 14764521, 14633857, 9876236 and 21 more
- BCL2L1: ExTRI2 (20 up, 1 down); PMID 9092570, 11884278, 11756417, 19575707, 22318920, 15240138, 16632475, 9464816 and 11 more
- BCL3: ExTRI2; PMID 20471052
- BDNF: ExTRI2 (4 up, 0 down); PMID 35063770, 15287886, 30753865, 20546816, 17494704, 10777780
- BECN1 (beclin 1): ExTRI2; PMID 19730452
- BGLAP: ExTRI2 (3 up, 0 down); PMID 21324896, 15525679, 25941631, 12568414
- BIK: ExTRI2; PMID 11342619
- BIRC3: ExTRI2 (4 up, 0 down); PMID 15339911, 24595242, 16154993, 20959404, 20547836, 12215217
- BIRC5: ExTRI2 (4 up, 3 down); PMID 27157990, 18719335, 16079309, 19411632, 31148183
- BMP2: ExTRI2 (9 up, 0 down); PMID 12663654, 12084724, 20217480, 17179158, 18495116, 17138967
- BMX: ExTRI2 (6 up, 0 down); PMID 10962576, 9520419, 17823122, 10362360, 11382770, 23716717
- BRCA1: ExTRI2; PMID 17428466, 16152627
- BSG: ExTRI2; PMID 19561311
- BTG2: ExTRI2; PMID 16541306
- BTK: ExTRI2 (3 up, 0 down); PMID 23418871, 12649157, 10201980
- C5AR1: ExTRI2; PMID 21501163
- CALB2: ExTRI2; PMID 19435792
- CALCA: ExTRI2; PMID 21450093
- CALD1: ExTRI2; PMID 9786887
- CASP9: ExTRI2; PMID 18372105, 11804874
- CAV1: ExTRI2 (2 up, 0 down); PMID 21105910, 23280667, 18687808
- CBX4: ExTRI2; PMID 34458005
- CCL13 (C-C motif chemokine ligand 13): ExTRI2; PMID 9551887
- CCL15: ExTRI2; PMID 20016943
- CCL17: ExTRI2; PMID 18557811
- CCL2: ExTRI2 (14 up, 2 down); PMID 17521728, 18821707, 16339568, 23245988, 16249002, 15161854, 16794257, 20354174 and 12 more
- CCL4: ExTRI2 (2 up, 0 down); PMID 29669317, 15204927
- CCL5: ExTRI2 (5 up, 0 down); PMID 14596794, 19479862, 15607817, 16253565, 27400655
- CCL7: ExTRI2; PMID 16978723
- CCN2: ExTRI2 (3 up, 2 down); PMID 16531982, 19208742, 12760970, 19390991, 26371948, 15560785
- CCN5: ExTRI2 (2 up, 0 down); PMID 17308090, 15798095
- CCNA2: ExTRI2; PMID 23557855, 11593401
- CCNB1 (cyclin B1): ExTRI2; PMID 31766427, 17518606
- CCND1 (cyclin D1): ExTRI2 (41 up, 4 down); PMID 14657670, 10419529, 10999955, 9858556, 16123159, 19885597, 11989975, 11689445 and 37 more
- CCND2: ExTRI2 (8 up, 0 down); PMID 12700661, 14660677, 12884287, 14978074, 16114097, 18451521, 17486076
- CCND3: ExTRI2 (3 up, 1 down); PMID 16815849, 12681445, 22194608
- CCR2: ExTRI2 (2 up, 0 down); PMID 19166999
- CCR7: ExTRI2; PMID 17223196
- CD14: ExTRI2 (3 up, 0 down); PMID 10587349, 18495781, 17327484
- CD27: ExTRI2; PMID 38137543
- CD274: ExTRI2 (5 up, 2 down); PMID 30854665, 28476872, 27581532, 28748356, 35696531, 35485300, 19875977, 29901104
- CD38: ExTRI2; PMID 34800431
- CD40: ExTRI2; PMID 28791011
- CD40LG: ExTRI2 (3 up, 0 down); PMID 19965642, 8816379
- CD44: ExTRI2; PMID 9190898
- CD63: ExTRI2; PMID 31370072
- CD80: ExTRI2; PMID 24676639
- CD86: ExTRI2 (2 up, 0 down); PMID 14676197, 24470500
- CDC42: ExTRI2 (12 up, 0 down); PMID 15133042, 17024187, 18056353, 20517637, 21048135, 19955216, 16395716, 22126964 and 3 more
- CDH2: ExTRI2 (6 up, 0 down); PMID 20638445, 16624865, 30708951
- CDH5: ExTRI2; PMID 18990449
- CDK2: ExTRI2; PMID 19103742
- CDK20: ExTRI2; PMID 10620708
- CDKN1A: ExTRI2 (28 up, 5 down); PMID 12642873, 21864408, 11034077, 12955081, 14559914, 18006205, 11989975, 11121430 and 16 more
- CDKN1C: ExTRI2; PMID 22394561
- CEACAM1: ExTRI2; PMID 17071610
- CEBPA: ExTRI2; PMID 17372916
- CEBPB: ExTRI2; PMID 15647458
- CEBPD: ExTRI2 (2 up, 0 down); PMID 15901830
- CFL1: ExTRI2; PMID 15719172
- CFLAR: ExTRI2 (7 up, 0 down); PMID 11145953, 11440972, 12874095, 15297884, 15761847, 11553704, 17136319
- CFTR: ExTRI2 (3 up, 1 down); PMID 19535511, 19996317, 28794469, 19617352
- CHAT: ExTRI2; PMID 10047826
- CHGA: ExTRI2; PMID 10969809
- CHIA: ExTRI2; PMID 21469115
- CHIT1: ExTRI2; PMID 19415692
- CHL1: ExTRI2 (2 up, 0 down); PMID 19672967
- CHUK: ExTRI2 (2 up, 0 down); PMID 11279241, 23188524
- CIDEC: ExTRI2; PMID 21636835
- CLCN2 (chloride voltage-gated channel 2): ExTRI2; PMID 17126821
- CLCNKB (chloride voltage-gated channel Kb): ExTRI2; PMID 25339702
- CLDN11: ExTRI2; PMID 31551535
- CLDN2: ExTRI2 (8 up, 0 down); PMID 34659262, 19214581, 35886884, 26061016, 27487982, 27981377, 24108115
- CLDN4: ExTRI2; PMID 14559813
- CLDN5: ExTRI2; PMID 20525806, 25281324, 15815581
- CLK2 (CDC like kinase 2): ExTRI2; PMID 27733761
- COL1A2: ExTRI2 (6 up, 0 down); PMID 15153536, 18434090, 15271999, 16303940
- CPB2 (carboxypeptidase B2): ExTRI2 (3 up, 0 down); PMID 15647842, 26424017
- CREB1 (cAMP responsive element binding protein 1): ExTRI2 (2 up, 1 down); PMID 24064350, 17883412, 16782881
- CRKL: ExTRI2; PMID 10200527
- CRTC1: ExTRI2; PMID 18762023
- CRTC2: ExTRI2; PMID 23311350
- CSF1: ExTRI2 (4 up, 0 down); PMID 19819979, 22678116, 19538937, 9710206
- CSF3: ExTRI2; PMID 25639867
- CSGALNACT1: ExTRI2; PMID 30148873
- CSK: ExTRI2; PMID 23418871
- CTH (cystathionine gamma-lyase): ExTRI2; PMID 31662455
- CTNNB1: ExTRI2 (23 up, 3 down); PMID 16328013, 28628306, 22182447, 15817165, 28191283, 18466761, 19309363, 16920823 and 19 more
- CTSK: ExTRI2; PMID 18809581
- CX3CL1: ExTRI2; PMID 15111313
- CXCL10: ExTRI2 (4 up, 0 down); PMID 16265667, 17018607, 15204927, 20680966
- CXCL12: ExTRI2 (3 up, 0 down); PMID 17393416, 28191670, 17530707
- CXCL2: ExTRI2; PMID 14742634
- CXCL8: ExTRI2 (44 up, 3 down); PMID 16120607, 17121804, 21836068, 18637849, 15047180, 14760093, 12379708, 14596794 and 33 more
- CXCR1: ExTRI2; PMID 18025257
- CXCR2 (C-X-C motif chemokine receptor 2): ExTRI2; PMID 18025257
- CXCR4: ExTRI2 (8 up, 0 down); PMID 17601710, 19433312, 22242160, 15802268, 22370645, 35652755, 20705717, 22682478 and 3 more
- CYBA: ExTRI2; PMID 15683718
- CYBB: ExTRI2 (3 up, 0 down); PMID 21512969, 30504838, 19895673
- CYP19A1: ExTRI2 (3 up, 0 down); PMID 29628021, 18079323, 22962253, 20678559
- CYP1A1 (cytochrome P450 family 1 subfamily A member 1): ExTRI2; PMID 15364540, 10927021
- CYP24A1 (cytochrome P450 family 24 subfamily A member 1): ExTRI2 (2 up, 0 down); PMID 19922790
- CYP2E1: ExTRI2 (3 up, 0 down); PMID 24408518
- CYP7A1: ExTRI2; PMID 19237543
- CYP7B1: ExTRI2; PMID 18790053
- CYTH1 (cytohesin 1): ExTRI2; PMID 9614087
- CYTH2: ExTRI2; PMID 11927660
- DBP: ExTRI2; PMID 27022680
- DDIT4: ExTRI2 (2 up, 0 down); PMID 17307335, 15592522
- DDR2: ExTRI2; PMID 34065317
- DEFB4A: ExTRI2 (3 up, 0 down); PMID 15240151, 17390080, 17645739
- DHCR24: ExTRI2; PMID 23123430
- DMP1: ExTRI2 (2 up, 0 down); PMID 21062982, 30476887
- DRD5: ExTRI2; PMID 15048851
- DSPP: ExTRI2 (3 up, 0 down); PMID 30476887, 18634931
- DUSP1: ExTRI2 (2 up, 0 down); PMID 24308939, 15339908
- DUSP4: ExTRI2; PMID 24308939
- DUSP5: ExTRI2; PMID 24308939
- DUSP6: ExTRI2 (2 up, 0 down); PMID 24602610, 22100392
- EDA: ExTRI2 (2 up, 0 down); PMID 24962218
- EDN1: ExTRI2 (4 up, 1 down); PMID 18411415, 19887561, 22321643, 23625292, 16291872, 22056616
- EDNRB: ExTRI2; PMID 18411415
- EGF: ExTRI2; PMID 9886492
- EGFR: ExTRI2 (14 up, 0 down); PMID 26918608, 31401412, 15947112, 24304721, 14566853, 18687808, 14521088, 17292392 and 4 more
- EGLN3 (egl-9 family hypoxia inducible factor 3): ExTRI2; PMID 24477694
- EGR1: ExTRI2 (10 up, 5 down); PMID 16456537, 11403719, 18067864, 12566441, 19125423, 16864584, 16424010, 16204467 and 4 more
- EIF1AY: ExTRI2; PMID 18316404
- EIF2AK2: ExTRI2; PMID 21707633
- EIF2B5: ExTRI2 (3 up, 1 down); PMID 9237674, 9468292
- EIF2S2: ExTRI2 (3 up, 0 down); PMID 10764740, 12624094
- EIF4E: ExTRI2; PMID 23359369, 10212283
- EIF4EBP1: ExTRI2; PMID 6798446, 10212283, 12193593
- ELAVL1: ExTRI2 (2 up, 0 down); PMID 18824170
- ELK1: ExTRI2; PMID 15701816
- ELN: ExTRI2 (3 up, 0 down); PMID 17209135, 28833753
- ENG: ExTRI2 (2 up, 0 down); PMID 20371567, 28959097
- ENPP3: ExTRI2 (2 up, 0 down); PMID 17624239
- EOMES: ExTRI2; PMID 23776078
- EPAS1: ExTRI2; PMID 26432405, 20574527
- EPHB1: ExTRI2; PMID 12576222
- EPO: ExTRI2 (2 up, 0 down); PMID 19602048, 12482504
- EPX: ExTRI2; PMID 22391042
- ERN1: ExTRI2; PMID 32744782
- ESAM: ExTRI2; PMID 19219548
- ESR1: ExTRI2 (6 up, 3 down); PMID 11139588, 19661335, 23499909, 18483465, 12775708, 12468626, 15367686, 24121471 and 1 more
- ESRRA: ExTRI2; PMID 24760659
- ETS1: ExTRI2 (2 up, 0 down); PMID 14525946, 19091791
- EZR: ExTRI2; PMID 15047866, 30008902
- F2RL1: ExTRI2; PMID 21546388
- FAS: ExTRI2 (4 up, 1 down); PMID 11733515, 17182072, 10202146, 18682535, 38137543, 16162944
- FASN (fatty acid synthase): ExTRI2 (12 up, 0 down); PMID 19204002, 11830512, 17539658, 20067991, 15806173, 12517789, 31237701, 25086185 and 6 more
- FBLN5: ExTRI2 (2 up, 0 down); PMID 16837650
- FBXO5: ExTRI2; PMID 24277465
- FCAR: ExTRI2; PMID 10706872
- FCER2: ExTRI2; PMID 25977307
- FCGR1A: ExTRI2; PMID 10469227
- FCGR2A: ExTRI2; PMID 10843711
- FCGR3B: ExTRI2; PMID 10843711
- FFAR1: ExTRI2; PMID 22308370
- FGF2: ExTRI2 (10 up, 0 down); PMID 17942638, 15610530, 16286479, 15173165, 19136710, 23331079, 22323467
- FGF7: ExTRI2; PMID 28348107, 15803460
- FGFR3: ExTRI2; PMID 36396821
- FLT1: ExTRI2 (2 up, 0 down); PMID 21070749, 15613449
- FN1: ExTRI2 (13 up, 0 down); PMID 14607273, 28592228, 24962218, 25695094, 20677223, 15028734, 27373678, 12218048 and 3 more
- FNDC5: ExTRI2; PMID 29332162
- FOS: ExTRI2 (18 up, 2 down); PMID 11965545, 12051724, 12782405, 9926928, 15701816, 12112316, 17235455, 11687581 and 9 more
- FOSL1: ExTRI2 (2 up, 0 down); PMID 18606715, 16490785, 18096084, 12648218
- FOSL2: ExTRI2; PMID 23027619
- FOXM1: ExTRI2; PMID 10867648
- FOXO6: ExTRI2; PMID 30561038
- FOXP1 (forkhead box P1): ExTRI2; PMID 25663935
- FPR2: ExTRI2; PMID 15224191
- G6PD: ExTRI2; PMID 16210322
- GAB1: ExTRI2; PMID 16715136
- GADD45A: ExTRI2; PMID 27551507
- GAS1: ExTRI2 (2 up, 0 down); PMID 15070677
- GAST: ExTRI2; PMID 24363439
- GATA1: ExTRI2; PMID 16204311
- GCLC: ExTRI2 (3 up, 0 down); PMID 38148554, 18458092, 17109620, 31056260
- GCLM: ExTRI2; PMID 25541286
- GDF15: ExTRI2 (4 up, 0 down); PMID 15377673, 19125423, 17957723, 16155208
- GDNF: ExTRI2; PMID 17574550, 24632468
- GK: ExTRI2; PMID 17317782
- GLI1: ExTRI2; PMID 32329192
- GLP1R: ExTRI2; PMID 17065399
- GMCL1: ExTRI2; PMID 18310228
- GNRH1: ExTRI2 (2 up, 1 down); PMID 19541766, 35770474, 16293665
- GP1BA: ExTRI2; PMID 19820200
- GPER1: ExTRI2 (2 up, 0 down); PMID 31175966, 33035625, 19741198
- GPI: ExTRI2; PMID 16126909
- GPLD1: ExTRI2 (7 up, 0 down); PMID 17949898, 9256168, 9310372, 9620673, 14871550, 15206940
- GPX4: ExTRI2; PMID 25516417
- GSR: ExTRI2; PMID 25541286
- GSS: ExTRI2; PMID 38148554
- GSTA1: ExTRI2; PMID 15090468
- GSTA2: ExTRI2 (3 up, 0 down); PMID 15357004
- GSTM1: ExTRI2; PMID 22964642
- GYPA: ExTRI2; PMID 8618453
- GYS2: ExTRI2; PMID 27580020
- GZMB: ExTRI2; PMID 19930596
- H2AX: ExTRI2; PMID 25530717
- HAS2: ExTRI2; PMID 21551265
- HGF: ExTRI2; PMID 36240978
- HIF1A: ExTRI2 (77 up, 1 down); PMID 21357506, 12070140, 19144509, 11440977, 22447412, 17898080, 20427666, 30662665 and 74 more
- HK1: ExTRI2; PMID 27856430
- HK2: ExTRI2 (3 up, 0 down); PMID 16514418, 8663315, 10444714
- HLA-C: ExTRI2 (4 up, 0 down); PMID 19618377, 12663654
- HMGA2: ExTRI2; PMID 10490844
- HMGB1: ExTRI2 (3 up, 0 down); PMID 35079445, 27616297, 33611821
- HMOX1: ExTRI2 (45 up, 3 down); PMID 16378625, 23123430, 26792743, 12832036, 16814105, 14688281, 16309568, 17018862 and 44 more
- HMOX2: ExTRI2; PMID 18691077
- HNF4A: ExTRI2; PMID 16945989
- HPSE: ExTRI2; PMID 21461610
- HRAS: ExTRI2 (2 up, 0 down); PMID 10979966, 1598201, 10208841
- HSD3B1: ExTRI2 (3 up, 0 down); PMID 36362361, 11384880, 10674396
- HSF1: ExTRI2; PMID 11080191, 20835880
- HSPA1B: ExTRI2 (3 up, 0 down); PMID 20835880
- HSPA4 (heat shock protein family A (Hsp70) member 4): ExTRI2 (6 up, 1 down); PMID 16627469, 17273789, 11682614, 22496356
- HSPA8: ExTRI2; PMID 20457599
- HSPB2: ExTRI2 (3 up, 0 down); PMID 16514645, 15896702
- HSPB8: ExTRI2; PMID 19246680
- HTR2A (5-hydroxytryptamine receptor 2A): ExTRI2; PMID 22293289
- IARS1: ExTRI2; PMID 15952059
- ICAM1: ExTRI2 (18 up, 3 down); PMID 12805078, 16965414, 17100776, 17368067, 19074768, 16344369, 23803661, 29655703 and 11 more
- ICAM5: ExTRI2 (2 up, 0 down); PMID 15975520, 25538739
- ID1: ExTRI2; PMID 27546618
- ID2: ExTRI2; PMID 11278691
- IDO1: ExTRI2 (3 up, 0 down); PMID 19693771, 27082119, 17661345, 24415757
- IFI44: ExTRI2; PMID 9756500
- IFIT1: ExTRI2; PMID 16352547
- IFNA1: ExTRI2 (2 up, 0 down); PMID 21040977, 28264968
- IFNB1: ExTRI2 (4 up, 0 down); PMID 16545883, 16399790, 22285490
- IGF1: ExTRI2 (5 up, 0 down); PMID 21159855, 23022575, 26022664, 12853467, 30148873, 15809062, 19416266
- IGF1R (insulin like growth factor 1 receptor): ExTRI2; PMID 21616916
- IGF2: ExTRI2 (3 up, 0 down); PMID 16264263, 27546618, 15809062, 22566007
- IGFBP2: ExTRI2 (4 up, 1 down); PMID 17289850, 17372210, 16154532, 25900365, 24654786, 20150439
- IGFBP3: ExTRI2 (2 up, 1 down); PMID 15809062, 19036873, 10801263
- IGFBP4: ExTRI2; PMID 10801263
- IGFBP5 (insulin like growth factor binding protein 5): ExTRI2 (7 up, 0 down); PMID 10601276, 10499501, 11787055, 10499519, 11973331, 10801263
- IKBKB: ExTRI2; PMID 11279241
- IL10: ExTRI2 (12 up, 3 down); PMID 12847238, 23303827, 28733636, 18778281, 30734973, 23604046, 22023709, 11879539 and 5 more
- IL13: ExTRI2; PMID 23564227
- IL17A: ExTRI2 (2 up, 0 down); PMID 31736982, 31413135
- IL17F: ExTRI2; PMID 19652218
- IL18: ExTRI2; PMID 22050194
- IL1A: ExTRI2 (3 up, 0 down); PMID 25237386, 11940570, 9821957
- IL1B: ExTRI2 (5 up, 1 down); PMID 19648252, 22369073, 17612514, 10605036, 23328930, 15597323, 11279236
- IL1RN: ExTRI2 (3 up, 0 down); PMID 3273079, 27247234, 15728510
- IL2: ExTRI2 (3 up, 2 down); PMID 14764521, 11123316, 25770350, 7577804, 10898499
- IL2RA (interleukin 2 receptor subunit alpha): ExTRI2 (2 up, 0 down); PMID 11359803, 28807764
- IL3: ExTRI2; PMID 11486017
- IL31RA: ExTRI2; PMID 20849534
- IL32: ExTRI2 (6 up, 0 down); PMID 19386602, 18239058, 21152864, 20480520, 20430472
- IL33: ExTRI2; PMID 22460292
- IL4: ExTRI2 (2 up, 0 down); PMID 16108819, 12670393
- IL5: ExTRI2 (2 up, 1 down); PMID 12884295, 18206982
- IL6: ExTRI2 (25 up, 3 down); PMID 16817229, 24375569, 18515365, 20457835, 33493945, 18637849, 26839464, 15059275 and 17 more
- IL6R: ExTRI2; PMID 11497497
- IL7: ExTRI2; PMID 38137543
- ILK: ExTRI2 (3 up, 0 down); PMID 17498677, 21084641, 11007949, 16546979, 17108142, 12884912, 34278436
- INS: ExTRI2 (5 up, 1 down); PMID 9660977, 30106118, 18815554, 15367896, 20354339, 10585868, 22293289, 8576167 and 1 more
- INSR: ExTRI2 (2 up, 0 down); PMID 12220227, 35546813, 10433244, 23579487, 17308032
- IPMK: ExTRI2; PMID 21220345
- IRF1 (interferon regulatory factor 1): ExTRI2; PMID 12420214
- IRF3: ExTRI2 (3 up, 0 down); PMID 32512010, 16882036, 15502848
- IRS2: ExTRI2 (3 up, 1 down); PMID 9832424, 34151583, 9651339, 21325637, 17016694, 23579487
- ITGA5: ExTRI2 (2 up, 0 down); PMID 10801791, 34830238, 10072533
- ITGAL: ExTRI2 (3 up, 0 down); PMID 17336925, 10688643, 17201180
- ITGAM: ExTRI2 (2 up, 0 down); PMID 18495781, 9218601
- ITGB1: ExTRI2 (9 up, 1 down); PMID 21780162, 16547500, 8557753, 18048360, 9710614, 11250890, 8558013, 15100278 and 2 more
- ITK: ExTRI2 (5 up, 0 down); PMID 9326591, 10636929, 9820515, 12163161, 17060314
- ITPR3: ExTRI2; PMID 16332683
- IVL: ExTRI2; PMID 15805105
- JAK2: ExTRI2; PMID 16912864
- JUN: ExTRI2 (5 up, 0 down); PMID 15117549, 10047826, 25378227, 26918608, 12648218
- KCNH2: ExTRI2; PMID 17167223, 18953086
- KCNK3: ExTRI2; PMID 34408667
- KCNN4: ExTRI2 (2 up, 0 down); PMID 15831468, 34512366
